Mod5/TRIT1 compete for DMAPP substrates with essential pathways
The cytoplasmic and nuclear populations of the eukaryote tRNA-isopentenyl transferase have distinct functions with implications in human cancer. P.J. Smaldino, et al. Gene. ;556(1):13-18. PMC4272631, F2

Mod5/TRIT1 compete for DMAPP substrates with essential pathways. Aggregated Mod5 loses its ability to modify tRNAs and thus yeast that contain aggregated-Mod5 draw less DMAPP out the ergosterol pathway and are better able to overcome fluconazole treatment (; ).
